Curated chemical-gene interactions, Comparative Toxicogenomics Database
Organism: organism not stated

The compound results in decreased expression of mRNA:
- CCND1, CCNE1, CDK2, CDK4 (PMID 23274740)

The compound results in decreased expression of protein:
- CCND1, CCNE1, CDK2, CDK4 (PMID 23274740)

Effects on cell and tissue processes:
- the compound results in decreased cell population proliferation, in Muscle, Smooth, Vascular, Cells, Cultured (PMID 23274740)
- the compound results in increased negative regulation of mitotic cell cycle (PMID 23274740)

Compound: magnolol (MeSH C005498)
